CXorf56: innate immunity interactions
Curated in InnateDB. Organism: Homo sapiens.

CXorf56 interacts with Stat3 (physical association). pull down, epithelial cell, embryonic kidney cell line, PMID 24013128
NFKBIL1 interacts with CXorf56 (physical association). anti tag coimmunoprecipitation, embryonic kidney cell line, PMID 17353931; affinity chromatography technology, epithelial cell, embryonic kidney cell line, PMID 17353931